Organism: Homo sapiens
Source: CollecTRI2
Regulator class: DNA-binding transcription factor
Content: signed links from curated resources and from text mining of abstracts (ExTRI2); counts in brackets are statements of an increase or a decrease

Activated targets (15):
- ASCL2 (achaete-scute family bHLH transcription factor 2): ExTRI2 (2 up, 0 down); PMID 36442132
- CEBPA (CCAAT enhancer binding protein alpha): ExTRI2 (2 up, 0 down); PMID 21558372, 18448564
- CGB5 (chorionic gonadotropin subunit beta 5): ExTRI2; PMID 26503785
- ERVFRD-1 (endogenous retrovirus group FRD member 1, envelope): ExTRI2, TRRUST (8 up, 0 down); PMID 20484742, 32501590, 18167345, 29091755, 22275534, 21558372, 17454446, 29377304
- ERVW-1 (endogenous retrovirus group W member 1, envelope): ExTRI2, TRRUST (9 up, 0 down); PMID 19692500, 24478419, 32501590, 26503785, 19416964, 23867755, 22238282, 28302141 and 1 more
- FZD5 (frizzled class receptor 5): ExTRI2; PMID 23610556
- GJA1 (gap junction protein alpha 1): ExTRI2; PMID 22238282
- HAND1 (heart and neural crest derivatives expressed 1): ExTRI2; PMID 18448564
- HTRA4 (HtrA serine peptidase 4): ExTRI2 (3 up, 0 down); PMID 26899996, 22778138, 23651062
- ITGA4 (integrin subunit alpha 4): ExTRI2; PMID 18167345
- MFSD2A (MFSD2 lysolipid transporter A, lysophospholipid): ExTRI2, TRRUST, NTNU Curated (3 up, 0 down); PMID 20484742
- PGF (placental growth factor): ExTRI2, TRRUST, GEREDB (12 up, 0 down); PMID 18160678, 27996093, 29743241, 28515447, 19416964
- RB1 (RB transcriptional corepressor 1): ExTRI2; PMID 18167345
- S100B (S100 calcium binding protein B): ExTRI2; PMID 14573516
- TGFB1 (transforming growth factor beta 1): ExTRI2 (2 up, 0 down); PMID 31133638

Repressed targets (3):
- NOTUM (notum, palmitoleoyl-protein carboxylesterase): ExTRI2 (1 up, 1 down); PMID 36442132
- TIMP4 (TIMP metallopeptidase inhibitor 4): ExTRI2 (2 up, 1 down); PMID 21406447
- FLT1 (fms related receptor tyrosine kinase 1): ExTRI2 (0 up, 2 down); PMID 22275534, 34024123

Targets with no sign in the literature, given a positive sign by the database's default rules (8):
- ARHGAP1 (Rho GTPase activating protein 1): ExTRI2; PMID 27917469
- CKMT1A (creatine kinase, mitochondrial 1A): ExTRI2; PMID 35338152
- CYP19A1 (cytochrome P450 family 19 subfamily A member 1): GEREDB; PMID 12017545
- GFAP (glial fibrillary acidic protein): ExTRI2; PMID 22828627
- HES5 (hes family bHLH transcription factor 5): ExTRI2; PMID 21765423
- LEP (leptin): ExTRI2; PMID 10542267
- SYDE1 (synapse defective Rho GTPase activating protein 1): ExTRI2; PMID 27917469
- WNT10B (Wnt family member 10B): ExTRI2; PMID 29979633

Regulator: GCM1 (GCM transcription factor 1)
